Automatic matches of the figure's words to Danio rerio gene names (unchecked): alcama, edn1, hand2, dlx3b, dlx5a, dlx6a
Automatic matches of the figure's words to Homo sapiens gene names (unchecked): EDNRB, EDN1, EDNRA, HAND2
Automatic matches of the figure's words to Mus musculus gene names (unchecked): Ednrb, Edn1, Ednra, Hand2

Caption: Previous data has supported the model that Edn1 peptide binds to its G-protein coupled receptor on NC to turn on transcription of NC genes. We propose a parallel pathway by which Edn1 signaling stabilizes Alcama protein in endodermal cells. Alcama, in turn, binds to Nadl1.1 in NC and regulates NC differentiation.
Paper: Alcama mediates Edn1 signaling during zebrafish cartilage morphogenesis. Priya Choudhry, et al. Dev Biol. ;349(2):483-493. PMC3036164, F8
Pathway figure: Alcama mediates Edn1 signaling during zebrafish cartilage morphogenesis
